A drug

Properties:
* Type: Monoclonal antibody

Efficacy:
* Antineoplastic, Anti-CD22 antibody

Targets:
* CD22 (SIGLEC2)

Pathways of the targets:
* Cell adhesion molecule (CAM) interaction (hsa04514)
* Hematopoietic cell lineage (hsa04640)
* B cell receptor signaling pathway (hsa04662)

Name of this drug: Epratuzumab (USAN/INN)
KEGG drug D04036
Also called: Lymphocide (TN)

Classification:
* Target-based classification of drugs > Cell surface molecules and ligands > Cell adhesion molecules: Ig superfamiy > SIGLEC family > CD22 (SIGLEC2)

Comment:
* Treatment of non-Hodgkin's B-cell lymphomas

Cross-references:
* CAS: 205923-57-5
* PubChem: 47206001
* J-GLOBAL: J2.313.544B
